A compound

Properties
* Formula: C28H37NO9
* Exact mass: 531.2468
* Mol weight: 531.59

Classification
* Phytochemical compounds > Alkaloids > Alkaloids derived from tyrosine > Isoquinoline alkaloids

Name of this compound: Harringtonine
KEGG compound C10597

Cross-references
* CAS: 26833-85-2
* PubChem: 12780
* ChEBI: 5626
* KNApSAcK: C00002342
* J-GLOBAL: J48.396F
